Reaction: H2O + Big endothelin-1 <-> Peptide + Endothelin-1 (SABIO-RK)
MetaNetX Reaction: MNXR131439

Bos taurus: endothelin-converting enzyme 1 (EC 3.4.24.71), EEF1AKMT4-ECE2 (P0DPE2). Source: Endothelin-converting enzyme-2 is a membrane-bound, phosphoramidon-sensitive metalloprotease with acidic pH optimum (PMID 7797512).
  - Big endothelin-1 + H2O => Peptide + Endothelin-1; tissue adrenal cortex; inhibited by Phosphoramidon; IC50(Phosphoramidon) 4e-09 M, concentration(Big endothelin-1) 1e-07 M, concentration(Phosphoramidon) 0 to 0.0001 M
  - Big endothelin-1 + H2O => Peptide + Endothelin-1; tissue adrenal cortex; inhibited by FR901533; IC50(FR901533) 3e-06 M, concentration(FR901533) 0 to 0.0001 M, concentration(Big endothelin-1) 1e-07 M
  - H2O + Big endothelin-1 => Endothelin-1 + Peptide; tissue adrenal cortex; recombinant; pH 5.5, 37 °C; concentration(Endothelin-1) 0.4 mg/ml, concentration(Big endothelin-1) 1e-08 to 1e-05 M, Km(Big endothelin-1) 1e-06 to 2e-06 M
  - H2O + Big endothelin-1 => Peptide + Endothelin-1; tissue adrenal cortex; inhibited by Phosphoramidon; concentration(Big endothelin-1) 1e-07 M, IC50(Phosphoramidon) 2e-05 M, concentration(Phosphoramidon) 0 to 0.001 M
Bos taurus: endothelin-converting enzyme 1 (EC 3.4.24.71), ECE1 (P42891). Source: Endothelin-converting enzyme-2 is a membrane-bound, phosphoramidon-sensitive metalloprotease with acidic pH optimum (PMID 7797512).
  - H2O + Big endothelin-1 => Peptide + Endothelin-1; tissue adrenal cortex; inhibited by Phosphoramidon; IC50(Phosphoramidon) 1e-06 M, concentration(Big endothelin-1) 1e-07 M, concentration(Phosphoramidon) 0 to 0.0001 M
  - H2O + Big endothelin-1 => Peptide + Endothelin-1; tissue adrenal cortex; inhibited by FR901533; concentration(Big endothelin-1) 1e-07 M, concentration(FR901533) 0 to 0.0001 M, IC50(FR901533) 2e-06 M
  - Big endothelin-1 + H2O => Endothelin-1 + Peptide; tissue adrenal cortex; recombinant; pH 6.8, 37 °C; concentration(Big endothelin-1) 1e-08 to 1e-05 M, concentration(Endothelin-1) 0.4 mg/ml, Km(Big endothelin-1) 1e-06 to 2e-06 M
Homo sapiens: endothelin-converting enzyme 1 (EC 3.4.24.71), ECE2 (P0DPD6). Source: Evidence for intracellular endothelin-converting enzyme-2 expression in cultured human vascular endothelial cells (PMID 10222335).
  - Big endothelin-1 + H2O => Peptide + Endothelin-1; tissue umbilical vein endothelial cell; inhibited by Phosphoramidon
Homo sapiens: endothelin-converting enzyme 1 (EC 3.4.24.71), ECE2 (P0DPD6). Source: Characterization of endothelin-converting enzyme-2. Implication for a role in the nonclassical processing of regulatory peptides (PMID 12560336).
  - Big endothelin-1 + H2O => Peptide + Endothelin-1; rate law Michaelis-Menten; recombinant; pH 5.5, 37 °C; concentration(unknown compound) 5e-10 to 3e-09 M, Km(Big endothelin-1) 4e-07 ± 3e-08 M, kcat/Km(Big endothelin-1) 500 M^-1 s^-1, concentration(Big endothelin-1) 2e-07 to 0.0001 M, kcat 0.0002 ± 2e-05 s^-1
Sus scrofa: endothelin-converting enzyme 1 (EC 3.4.24.71), B1P5D0. Source: Purification and characterization of a phosphoramidon-sensitive endothelin-converting enzyme in porcine aortic endothelium (PMID 8253812).
  - H2O + Big endothelin-1 => Peptide + Endothelin-1; tissue aorta endothelium; inhibited by Phosphoramidon; concentration(Big endothelin-1) 2e-07 M, IC50(Phosphoramidon) 8e-07 M
  - H2O + Big endothelin-1 => Endothelin-1 + Peptide; tissue aorta endothelium; inhibited by Cu2+; IC50(Cu2+) 2.9e-06 M, concentration(Big endothelin-1) 2e-07 M
  - H2O + Big endothelin-1 => Peptide + Endothelin-1; tissue aorta endothelium; inhibited by Zn2+; concentration(Big endothelin-1) 2e-07 M, IC50(Zn2+) 9e-05 M
  - Big endothelin-1 + H2O => Endothelin-1 + Peptide; tissue aorta endothelium; inhibited by Co2+; concentration(Big endothelin-1) 2e-07 M, IC50(Co2+) 5e-05 M
  - Big endothelin-1 + H2O => Endothelin-1 + Peptide; tissue aorta endothelium; inhibited by Fe2+; concentration(Big endothelin-1) 2e-07 M, IC50(Fe2+) 4.4e-05 M
  - H2O + Big endothelin-1 => Peptide + Endothelin-1; tissue aorta endothelium; rate law Michaelis-Menten; pH 7, 37 °C; concentration(Big endothelin-1) 0 to 5e-05 M, concentration(unknown compound) 0.0001 mg/ml, Vmax 6.833e-06 ± 3.333e-07 mol s^-1 g^-1, Km(Big endothelin-1) 3.3e-06 ± 3e-07 M